Candidate Homo sapiens genes, from OCR of the figure and alias matching: TLR4, MYD88, MLH1, MIR3163, MSH2, MSH6, MSH3

Caption: The microbiota increases host cell genomic damage and suppresses genome repair. Primary bile acids, nitrate, and proteins metabolized by certain microbial communities produce substances such as DCA, N-nitrosamines, and heterocyclic amines, leading to DNA damage. F. nucleatum increases the expression of miR-205-5p through the TLR4 and MyD88-dependent innate immune signaling pathway, suppressing the expression of MLH1, MSH2, and MSH6. H. pylori upregulates miR-150-5p, miR-155-5p, and miR-3163 to suppress the expression of MSH2 and MSH3 proteins
Paper: Microbiota and gastric cancer: from molecular mechanisms to therapeutic strategies. Zhou Chen, et al. Front Cell Infect Microbiol. 2025;15(NA). PMC12170596, F2
Pathway figure: Microbiota increases host cell genomic damage and suppresses genome repair
